A biochemical reaction

Equation
15-cis-Phytoene + Plastoquinone <=> 15,9'-dicis-Phytofluene + Plastoquinol

Compounds
Plastoquinone (C02061, C8H8O2(C5H8)n)
15-cis-Phytoene (C05421, C40H64)
Plastoquinol (C16693, C8H10O2(C5H8)n)
15,9'-dicis-Phytofluene (C19765, C40H62)

Substrate-product pairs
Plastoquinone / Plastoquinol (RC01002)
15-cis-Phytoene / 15,9'-dicis-Phytofluene (RC03093)

Pathways
Carotenoid biosynthesis (map00906)
Metabolic pathways (map01100)
Biosynthesis of secondary metabolites (map01110)

Modules
Lycopene biosynthesis, geranylgeranyl-PP => lycopene (M00097)

The reaction described above: 15-cis-phytoene:plastoquinone oxidoreductase
KEGG reaction R09653

Enzymes
15-cis-phytoene desaturase (EC 1.3.5.5)

Orthologs
15-cis-phytoene desaturase (PDS, crtP, K02293): Arabidopsis PDS3

Cross-references
RHEA: 46155
